Kinetic measurements of one enzymatic reaction
Candida albicans: sterol 14alpha-demethylase (EC 1.14.14.154), ERG11 (P10613). Source: Structural analyses of Candida albicans sterol 14α-demethylase complexed with azole drugs address the molecular basis of azole-mediated inhibition of fungal sterol biosynthesis (PMID 28258218).
  forward direction

Reaction: Eburicol + CYP51 <-> Enzyme-ligand complex (SABIO-RK)